# YphDEF ABC transporter complex
Organism: Escherichia coli K-12
Complex Portal accession: CPX-4468
Assembly: Heteropentamer

ATP-binding cassette (ABC) transporter of unknown ligand specificity. Member of the ATP-binding cassette (ABC) superfamily of transporters, prokaryote-type (PK-type) subfamily.

Properties: ATP-binding cassette (ABC) transporters are integral membrane proteins that actively transport molecules across the lipid membrane against a concentration gradient, using the energy derived from the hydrolysis of ATP. ABC transporters are composed of two transmembrane domains (TMDs) which are the integral membrane proteins and two nucleotide binding domain (NBDs) proteins associated with the TMDs on one side of the membrane. The TMDs form the transport channel and consist of several membrane-spanning alpha-helices. The NBDs bind and hydrolyse ATP. ATP binding induces conformational changes in the NBDs, forcing them into closer contact and forming the characteristic nucleotide sandwich dimer. This then causes a conformational change in the TMDs which results in the opening of the transport channel. The PK-type ABC transporters are importers that require additional periplasmic binding proteins to recruit substrates from the extracellular space and deliver them to the core transporter. Typically each component in PK-type ABC transporters is a separate protein, arising from an individual gene in an operon coding for the complete transporter.

Gene Ontology: membrane (GO:0016020); ATP binding (GO:0005524); transmembrane transport (GO:0055085); ATPase-coupled transmembrane transporter activity (GO:0042626); ATP-binding cassette (ABC) transporter complex, substrate-binding subunit-containing (GO:0055052)

Components:
- yphF (ABC transporter periplasmic-binding protein YphF, UniProt P77269), 1 copy
- yphD (Probable ABC transporter permease protein YphD, UniProt P77315), 2 copies
- yphE (Uncharacterized ABC transporter ATP-binding protein YphE, UniProt P77509), 2 copies

Evidence: biological system reconstruction evidence based on inference from background scientific knowledge used in manual assertion (ECO:0005547)
References: PMID 18634750